Cilomilast
organism not stated, Comparative Toxicogenomics Database, MeSH C433247

Cilomilast results in decreased activity of protein:
- PDE4D (PMID 17155857)
